Caption: Model for Nef-induced signaling in monocytes/macrophages. Exogenous added myr+ Nef activates the IKK/NF-κB pathway, the MAPKs, and IRF-3. The activation of the NF-κB and MAPK pathways might increase the expression of the proviral genome in infected cells and also take part in the regulation of cellular-gene expression that results in the synthesis and release of inflammatory factors, such as IL-1, IL-6, TNF-α, CCL2/MIP1α, and CCL4/MIP1β, and in the production of IFN-β. Upon binding to their specific receptors on the same or neighboring cells, those factors lead to the activation of STAT1, -2, and -3, further regulating cellular functions.
Paper: In Vitro Treatment of Human Monocytes/Macrophages with Myristoylated Recombinant Nef of Human Immunodeficiency Virus Type 1 Leads to the Activation of Mitogen-Activated Protein Kinases, IκB Kinases, and Interferon Regulatory Factor 3 and to the Release of Beta Interferon . Giorgio Mangino, et al. J Virol. 2007 Mar;81(6):2777-2791. PMC1865981, F9
Pathway figure: Nef-induced signaling in monocytes/macrophages
